Pathway figure: Ingenuity Pathway Analysis (IPA)-generated network of isobaric tag for relative and absolute quantitation (iTRAQ)-identified proteins and their interacting partners in Alzheimer's disease (AD) parietal cortex (pCx)
Paper: Brain site-specific proteome changes in aging-related dementia. Arulmani Manavalan, et al. Exp Mol Med. 2013 Sep;45(9):e39. PMC3789264, F6
Text mining of the figure suggests these Homo sapiens genes: SCRN1, ZNF358, TMEM131, ATPAF1, SLC26A6, EP300, HMGN5, MSTO1, ANXA6, VIM, ARMCX2

Caption: The Ingenuity Pathway Analysis (IPA)-generated network of isobaric tag for relative and absolute quantitation (iTRAQ)-identified proteins and their interacting partners in Alzheimer's disease (AD) parietal cortex (pCx). The IPA construct networks based on the differentially regulated proteins and their potential link with other known proteins in human AD pCx. Solid and dashed connecting lines indicate the presence of direct and indirect interactions, respectively. Modulatory roles of proteins on the expression of other proteins are indicated by arrows.
